Kinetic measurements of one enzymatic reaction
Streptococcus pyogenes: enzyme, SPy_1154 (Q99ZN4). Source: Crystal structure of Streptococcus pyogenes sortase A: implications for sortase mechanism (PMID 19129180).
  - forward direction; rate law Substrate inhibition; recombinant; pH 7.5, 37 °C; concentration(unknown compound) 5e-06 M, Ki(2-Aminobenzoyl-LPETGG-diaminopropionic acid(dinitrophenyl)-NH2) 0.0068 ± 0.0012 M, concentration(Ala-Ala) 0.002 M, kcat 0.0136 ± 0.0011 s^-1, Km(2-Aminobenzoyl-LPETGG-diaminopropionic acid(dinitrophenyl)-NH2) 0.00083 ± 0.00011 M, kcat/Km(2-Aminobenzoyl-LPETGG-diaminopropionic acid(dinitrophenyl)-NH2) 16.4 ± 2.5 M^-1 s^-1, concentration(2-Aminobenzoyl-LPETGG-diaminopropionic acid(dinitrophenyl)-NH2) 6.25e-05 to 0.008 M
  - forward direction; rate law Substrate inhibition; recombinant; pH 7.5, 37 °C; Ki(2-Aminobenzoyl-LPETGG-diaminopropionic acid(dinitrophenyl)-NH2) 0.0167 ± 0.0027 M, kcat/Km(2-Aminobenzoyl-LPETGG-diaminopropionic acid(dinitrophenyl)-NH2) 13.2 ± 1.4 M^-1 s^-1, concentration(2-Aminobenzoyl-LPETGG-diaminopropionic acid(dinitrophenyl)-NH2) 6.25e-05 to 0.008 M, Km(2-Aminobenzoyl-LPETGG-diaminopropionic acid(dinitrophenyl)-NH2) 0.00053 ± 5e-05 M, kcat 0.0007 ± 0.0003 s^-1, concentration(unknown compound) 5e-06 M, concentration(Ala-Ala) 0.002 M

Reaction: Ala-Ala + 2-Aminobenzoyl-LPETGG-diaminopropionic acid(dinitrophenyl)-NH2 <-> 2-Aminobenzoyl-LPETAA + GG-diaminopropionic acid(dinitrophenyl)-NH2 (SABIO-RK)